Organism: Dothistroma septosporum (strain NZE10 / CBS 128990) (Red band needle blight fungus) (Mycosphaerella pini)

Member: Hps1-dma1 cluster O-methyltransferase, gene DOTSEDRAFT_139328, UniProt M2YKT1, EC 2.1.1.-
  Function: O-methyltransferase; part of the hps1-dma1 gene cluster that probably mediates the biosynthesis a derivative of cyclopiazonic acid (CPA) (Probable). The hybrid polyketide synthase-nonribosomal peptide synthetase (PKS-NRPS) nps1 might incorporates acetyl-CoA, malonyl-CoA, and tryptophan (Trp) and utilizes a C-terminal redox-incompetent reductase domain to make and release the tryptophan tetramic acid, cyclo-acetoacetyl-L-tryptophan (c-AATrp), as the first intermediate in the pathway (By similarity). In addition, the cluster also includes the tryptophan dimethylallyltransferase dma1, the FAD-dependent oxidoreductase toxD, the cytochrome P450 monooxygenase cyp3.1 and the methyltransferase DOTSEDRAFT_139328; the latter 2 being not present in all CPA-producing fungi but involved in additional modifications that occur in biosynthesis the of a range of CPA and CPA-like products (Probable). Further studies are required to clarify whether the CPA-like hps1-dma1 cluster is functional or a non-functional relic reflecting evolution of D.septosporum (Probable).
  Evidence for the pathway: curator inference (PMID:31053329)
Member: Hps1-dma1 cluster cytochrome P450 monooxygenase cyp3.1, gene cyp3.1, UniProt M2XJ44
  Cofactors: heme
  Function: Cytochrome P450 monooxygenase; part of the hps1-dma1 gene cluster that probably mediates the biosynthesis a derivative of cyclopiazonic acid (CPA) (Probable). The hybrid polyketide synthase-nonribosomal peptide synthetase (PKS-NRPS) nps1 might incorporates acetyl-CoA, malonyl-CoA, and tryptophan (Trp) and utilizes a C-terminal redox-incompetent reductase domain to make and release the tryptophan tetramic acid, cyclo-acetoacetyl-L-tryptophan (c-AATrp), as the first intermediate in the pathway (By similarity). In addition, the cluster also includes the tryptophan dimethylallyltransferase dma1, the FAD-dependent oxidoreductase toxD, the cytochrome P450 monooxygenase cyp3.1 and the methyltransferase DOTSEDRAFT_139328; the latter 2 being not present in all CPA-producing fungi but involved in additional modifications that occur in biosynthesis the of a range of CPA and CPA-like products (Probable). Further studies are required to clarify whether the CPA-like hps1-dma1 cluster is functional or a non-functional relic reflecting evolution of D.septosporum (Probable).
  Evidence for the pathway: curator inference (PMID:31053329)
Member: Tryptophan dimethylallyltransferase dma1, gene dma1, UniProt M2Y2F4, EC 2.5.1.-
  Function: Tryptophan dimethylallyltransferase; part of the hps1-dma1 gene cluster that probably mediates the biosynthesis a derivative of cyclopiazonic acid (CPA) (Probable). The hybrid polyketide synthase-nonribosomal peptide synthetase (PKS-NRPS) nps1 might incorporates acetyl-CoA, malonyl-CoA, and tryptophan (Trp) and utilizes a C-terminal redox-incompetent reductase domain to make and release the tryptophan tetramic acid, cyclo-acetoacetyl-L-tryptophan (c-AATrp), as the first intermediate in the pathway (By similarity). In addition, the cluster also includes the tryptophan dimethylallyltransferase dma1, the FAD-dependent oxidoreductase toxD, the cytochrome P450 monooxygenase cyp3.1 and the methyltransferase DOTSEDRAFT_139328; the latter 2 being not present in all CPA-producing fungi but involved in additional modifications that occur in biosynthesis the of a range of CPA and CPA-like products (Probable). Further studies are required to clarify whether the CPA-like hps1-dma1 cluster is functional or a non-functional relic reflecting evolution of D.septosporum (Probable).
  Evidence for the pathway: curator inference (PMID:31053329)
Member: Hybrid PKS-NRPS synthetase 1, gene hps1, UniProt M2YKT6, EC 2.3.1.-, 6.3.2.-
  Function: Hybrid PKS-NRPS synthetase; part of the hps1-dma1 gene cluster that probably mediates the biosynthesis a derivative of cyclopiazonic acid (CPA) (Probable). The hybrid polyketide synthase-nonribosomal peptide synthetase (PKS-NRPS) nps1 might incorporates acetyl-CoA, malonyl-CoA, and tryptophan (Trp) and utilizes a C-terminal redox-incompetent reductase domain to make and release the tryptophan tetramic acid, cyclo-acetoacetyl-L-tryptophan (c-AATrp), as the first intermediate in the pathway (By similarity). In addition, the cluster also includes the tryptophan dimethylallyltransferase dma1, the FAD-dependent oxidoreductase toxD, the cytochrome P450 monooxygenase cyp3.1 and the methyltransferase DOTSEDRAFT_139328; the latter 2 being not present in all CPA-producing fungi but involved in additional modifications that occur in biosynthesis the of a range of CPA and CPA-like products (Probable). Further studies are required to clarify whether the CPA-like hps1-dma1 cluster is functional or a non-functional relic reflecting evolution of D.septosporum (Probable).
  Evidence for the pathway: curator inference (PMID:31053329)
Member: Hps1-dma1 cluster oxidoreductase toxD, gene toxD, UniProt M2WKH6, EC 1.-.-.-
  Function: Oxidoreductase; part of the hps1-dma1 gene cluster that probably mediates the biosynthesis a derivative of cyclopiazonic acid (CPA) (Probable). The hybrid polyketide synthase-nonribosomal peptide synthetase (PKS-NRPS) nps1 might incorporates acetyl-CoA, malonyl-CoA, and tryptophan (Trp) and utilizes a C-terminal redox-incompetent reductase domain to make and release the tryptophan tetramic acid, cyclo-acetoacetyl-L-tryptophan (c-AATrp), as the first intermediate in the pathway (By similarity). In addition, the cluster also includes the tryptophan dimethylallyltransferase dma1, the FAD-dependent oxidoreductase toxD, the cytochrome P450 monooxygenase cyp3.1 and the methyltransferase DOTSEDRAFT_139328; the latter 2 being not present in all CPA-producing fungi but involved in additional modifications that occur in biosynthesis of a range of CPA and CPA-like products (Probable). Further studies are required to clarify whether the CPA-like hps1-dma1 cluster is functional or a non-functional relic reflecting evolution of D.septosporum (Probable).
  Evidence for the pathway: curator inference (PMID:31053329)

Pathway: Secondary metabolite biosynthesis in Dothistroma septosporum (strain NZE10 / CBS 128990) (Red band needle blight fungus) (Mycosphaerella pini).
